The Integral Membrane Peroxisomal Protein Importer-2 (PPI2) Family (TC 9.A.17)

Transporter Classification Database family. Class 9: Incompletely Characterized Transport Systems; subclass 9.A: Recognized transporters of unknown biochemical mechanism.

The PPI2 family members import proteins from the cytoplasm into the membrane of the peroxisome. Three proteins, Pex19 (farnesylated peroxin 19), Pex16 (3 isoforms in humans) and Pex3 (peroxin 3; peroxisomal biogenesis protein) mediate this process in both yeast and humans. Pex3 and Pex16 are present in the organelle membrane, while Pex19 displays a dual subcellular distribution (peroxisomal and cytosolic). Pex19 proteins interact with most peroxisomal intrinsic membrane proteins. Pex19 proteins are cytoplasmic receptor/carrier proteins that bind integral membrane hydrophobic proteins. The bound complexes traverse the peroxisomal membrane, inserting the substrate proteins. The Pex19 proteins exhibit semihydrophobic hydropathy profiles with about 10 amphipathic peaks and 9 hydrophobic peaks. The Pex3 proteins may serve as the channel through which Pex19 and its cargo pass. These proteins exhibit two strongly hydrophobic peaks (residues 18-39 and 136-152 in the S. cerevisiae homologue, residues 17-33 and 117-141 in the human homologue). However, they are otherwise hydrophilic. The hydrophilic regions show striking peaks of amphipathicity when the angle is set at either 100° or 180°. In humans, two substrate proteins, Pex16 (4-5 putative TMSs; Q9Y5Y5) and Pex26 (1 TMS; Q7Z412) have been identified (Matsuzono et al., 2006). There is some debate as to whether the import process is ATP dependent.

The long-standing paradigm that all peroxisomal proteins are imported post-translationally into pre- existing peroxisomes has been challenged by the detection of peroxisomal membrane proteins (PMPs) inside the endoplasmic reticulum (ER). The human PMP, PEX3, inserts co-translationally into the mammalian ER via the Sec61 translocon. The N-terminal transmembrane segment (TMS) of ribosome-bound PEX3 is recognized by the signal recognition particle (SRP). Binding to SRP is a prerequisite for targeting of the PEX3-containing ribosome nascent chain complex (RNC) to the translocon, where an ordered multistep pathway integrates the nascent chain into the membrane adjacent to translocon proteins, Sec61alpha and TRAM. This insertion of PEX3 into the ER is physiologically relevant because PEX3 then exits the ER via budding vesicles in an ATP-dependent process (Mayerhofer et al. 2016).

Import of matrix proteins can be broken down into four steps: targeting signal recognition by the cycling import receptors; receptor-cargo docking at the peroxisome membrane; translocation and cargo unloading; and receptor recycling. Import is mediated by a set of evolutionarily conserved proteins called peroxins that have been identified primarily via genetic screens (Brown and Baker, 2008). Insertion of a reporter protein into the peroxisomal membrane is Pex3-dependent and does not require ATP/GTP hydrolysis (Pinto et al., 2006). The system can be programmed with recombinant versions of Pex19p, showing that Pex19p-cargo protein complexes formed in the absence of peroxisomes are the substrates for the peroxisomal docking/insertion machinery. Data suggest that cargo-loaded Pex19p displays a much higher affinity for Pex3p than Pex19p alone. These results suggest that soluble Pex19p participates in the targeting of newly synthesized peroxisomal membrane proteins to the organelle membrane and support the existence of a cargo-induced peroxisomal targeting mechanism for Pex19p (Pinto et al., 2006).

Tail-anchored (TA) proteins are anchored into cellular membranes by a single TMS close to the C terminus. Targeting of TA proteins to peroxisomes is dependent on PEX19. Yagita et al. (2013) showed that PEX19 forms a complex with the peroxisomal TA protein PEX26 in the cytosol and translocates it directly to peroxisomes by interacting with the peroxisomal membrane protein PEX3. Unlike in yeast, the adenosine triphosphatase TRC40, which delivers TA proteins to the endoplasmic reticulum, was dispensable for peroxisomal targeting of PEX26. Basic amino acids within the luminal domain of PEX26 were essential for binding to PEX19 and therefore for peroxisomal targeting. A TMS that escapes capture by TRC40 and is followed by a highly basic luminal domain directs TA proteins to peroxisomes via the PEX19-dependent route.

Leishmania proteins containing a peroxisomal targeting signal sequence 2 (PTS2) are selectively trafficked to the glycosome by associating with the peroxin 7 receptor protein (PEX7). The L. major PEX7 (LmPEX7) encodes a 41kDa protein that exhibits limited sequence identity with PEX7 homologues from other eukaryotic organisms. Functional characterization of LmPEX7 revealed that this receptor bound the PTS2 protein fructose-1,6-bisphosphate aldolase. Moreover, LmPEX7 also formed a tight association with the Leishmania PEX5, the cytosolic PTS1 receptor, and PEX14, a glycosomal peripheral membrane protein required for protein import into the glycosome. Leishmania PEX7 has a dual distribution within the cytosolic compartment and glycosomal lumen (Pilar et al., 2007).

The reaction catalyzed by PPI2 is:

protein (cytosol) → protein (peroxisomal membrane)